Automatic matches of the figure's words to Homo sapiens gene names (unchecked): NOX1, LPO, MPO
Automatic matches of the figure's words to Mus musculus gene names (unchecked): ci, Nox1, ap, oh, Lpo, Mpo

Caption: Interaction of lactobacilli with transformed cells. A. Peroxidase (POD) released from DUOX (#1) and NOX1 (#2) cooperate in HOCl signalling. NOX1-derived extracellular superoxide anions dismutate to H2O2 (#3), which is used by POD as substrate for HOCl synthesis (#4). HOCl interacts with superoxide anions (#5), generating hydroxyl radicals (#6) that cause lipid peroxidation, followed by apoptosis. However, this process requires a sufficient density of transformed cells and is relatively slow (see for details). Lactobacilli (LB) (#7) generate H2O2 in abundance (#8) which penetrates into the cells through aquaporins (#9) and causes intracellular Fenton chemistry (#10) and subsequent apoptosis induction (#11). B. In the presence of MPO (#8), lactobacillus-derived H2O2 (#7) is used as substrate for HOCl synthesis by MPO (#9). HOCl (#10) then interacts with NOX1-derived superoxide anions (#11), leading to the formation of hydroxyl radicals (#12) that cause lipid peroxidation (#13) and apoptosis induction through the mitochondrial pathway (#14).
Paper: Lactobacilli enhance reactive oxygen species-dependent apoptosis-inducing signaling. Hannah Krüger, et al. Redox Biol. 2017 Apr;11:715-724. PMC5310163, F7
Pathway figure: Interaction of lactobacilli with transformed cells
